RPS4Y1 (ribosomal protein S4, Y-linked 1)
Signalling relations curated in SPIKE. Organism: Homo sapiens.

- Member of: 40S ribosomal complex (complex); Ribosomal proteins (family)